Organism: Saccharolobus islandicus (strain Y.N.15.51 / Yellowstone #2) (Sulfolobus islandicus)

Sub-pathway: riboflavin from 2-hydroxy-3-oxobutyl phosphate and 5-amino-6-(D-ribitylamino)uracil
Step 1 of 2: 6,7-dimethyl-8-ribityllumazine synthase, gene ribH (YN1551_1107), UniProt C3NGF3, EC 2.5.1.78
  (2S)-2-hydroxy-3-oxobutyl phosphate + 5-amino-6-(D-ribitylamino)uracil = 6,7-dimethyl-8-(1-D-ribityl)lumazine + phosphate + 2 H2O + H(+) [RHEA:26152]
  Function: Catalyzes the formation of 6,7-dimethyl-8-ribityllumazine by condensation of 5-amino-6-(D-ribitylamino)uracil with 3,4-dihydroxy-2-butanone 4-phosphate. This is the penultimate step in the biosynthesis of riboflavin.
  Evidence for the pathway: by sequence model

Pathway: riboflavin biosynthesis (cofactor biosynthesis) in Saccharolobus islandicus (strain Y.N.15.51 / Yellowstone #2) (Sulfolobus islandicus).
